Pathway figure: Eukaryotic Phospholipid Synthesis and Editing.G3P produced by GPDH is converted to PA by sequential acylation reactions regulated by GPAT and LPAAT
Paper: Acyl-Lipid Metabolism. Yonghua Li-Beisson, et al. Arabidopsis Book. 2010;8:e0133. PMC3244904, F4
Automatic matches of the figure's words to Homo sapiens gene names (unchecked): ACY1, PC, NHS, INS, PSD, PGP

Caption: Eukaryotic Phospholipid Synthesis and Editing.G3P produced by GPDH is converted to PA by sequential acylation reactions regulated by GPAT and LPAAT. PA is converted to CDP-DAG, from which PI is produced by PIS. Alternatively, the PA is hydrolyzed to DAG by PP. DAGs are combined with CDP-choline and CDP-ethanolamine to produce PC and PE, respectively; the enzyme responsible for these reactions (AAPTs) may have dual substrate specificity. Phosphoethanolamine produced by EK is an important intermediate for PE and PC biosyntheses. Cytosolic CKs also provide phosphocholine for PC biosynthesis from free choline, which may be recovered from PC by PLDs or derived from other tissues by phloem translocation. Phosphoethanlamine is converted to PE via CDP-ethanolamine, whereas the same substrate is methylated to phosphocholine by PEAMT and then converted to PC via CDP-choline. PE is a substrate for PS biosynthesis by BE-PSS, whereas PS is converted to PE by PSD. PC is the major substrate for desaturation and acyl editing. Acyl editing involves a dynamic exchange of fatty acids predominatly between the sn-2 (but also sn-1) position of PC and acyl-CoA pools, which may be regulated by PLA2 and LPCAT. PLMT catalyzes a putative pathway to PC via methylation of methyl-PE. In addition to the above pathways, the conversion of PGP to PG by PGP phosphatase (PGPP) is not shown.Abbreviations: AAPT, aminoalchoholphosphotransferase; BE-PSS, base-exchange-type phosphatydylserine synthase; CCT, CTP:phosphorylcholine cytidylyltransferase; CDP-DAGS, CDP-diacylglycerol synthetase; CK, choline kinase; DAG, diacylglycerol; DAG-CPT, CDP-choline:diacylglycerol cholinephosphotransferase; DAG-EPT, CDP-ethanolamine:diacylglycerol cholinephosphotransferase; DHAP: dihydroxyacetone phosphate; EK, ethanolamine kinase; FAD2, oleate desaturase; FAD3, linoleate desaturase; G3P, glycerol-3-phosphate; GPAT, glycerol-3-phosphate acyltransferase; GPDH, glycerol-phosphate dehydrogenase; LACS, long chain acyl-CoA synthetase; LPA, lysophosphatidic acid; LPAAT, lysophosphatidic acid acyltransferase; LPC, lysophosphatidylcholine; LPCAT: lysophosphatidylcholine acyltransferase; PA, phasphatidic acid; PC, phosphatidylcholine; PE, phosphatidylethanolamine; PEAMT, phosphoethanolamine N-methyltransferase; PECT, CTP:phosphorylethanolamine cytidyltransferase; PG, phosphatidylglycerol; PGP, phosphatidyglycerophosphate; PGPS, phosphatidylglycerophosphate synthase; PI, phosphatidylinositol; PIS, phosphatidylinositol synthase; PLA2, PLMT, N-methylphospholipid methyltransferase; phospholipase A2 (Cytosolic); PLD, phospholipase D; PP, phosphatidate phosphatase; PS, phosphatidylserine; PSD, phosphatidylserine decarboxylase.For additional details on genes involved in these reactions, please see http://aralip.plantbiology.msu.edu/pathways/eukaryotic_phospholipid_synthesis_editing
